Ortholog: Begomovirus movement protein BC1
KEGG ortholog K21234
Symbol: BC1
